THOC5 (THO complex subunit 5)
Homo sapiens, PhosphoSitePlus regulatory sites

Protein type: Cell development/differentiation; RNA splicing; Spliceosome
UniProt: Q13769

Modified sites with a known effect (3):
- S5 phosphorylation: ___MSSEsSKKRKPK | function: intracellular localization | PMID 15221008
- S6 phosphorylation: __MSSESsKKRKPKV | function: intracellular localization | PMID 15221008
- Y225 phosphorylation: EIEVKKEyLSSLQPR | domain FmiP_Thoc5 | function: molecular association, regulation; intracellular localization | process: translation, altered; cell motility, altered; signaling pathway regulation | other binding: RNA (induced) | note: cytosolic localization, chemokinesis | PMID 23032722; 26919114
